A KEGG ortholog group

## Pathways
* Exopolysaccharide biosynthesis (map00543)

## Functional classification
* KEGG Orthology (KO) > Brite Hierarchies > Protein families: metabolism > Glycosyltransferases
* Glycosyltransferases > Others > Other glycosyltransferases

The ortholog described above: amylovoran/stewartan biosynthesis glycosyltransferase AmsB/CpsE
KEGG ortholog K16700
Symbol: amsB, cpsE
EC: 2.4.-.-

## Cross-references
* COG: COG0463
* CAZy: GT2

## References
* Bugert P and Geider K. Molecular analysis of the ams operon required for exopolysaccharide synthesis of Erwinia amylovora. Mol Microbiol 15:917-33 (1995) PMID:7596293
